AADAT (Homo sapiens): relations recorded in PathBank
These relations were computed from reaction records, so a cited paper may support only one of the underlying steps.

AADAT catalyses a step that follows the step catalysed by ABAT [PMID 12126930, 18620547]; ALDH4A1; GLS2; GLUD1; GPT [PMID 1931970, 12126930, 18620547]; GPT2 [PMID 11863375, 12126930, 18620547]; IDH1 [PMID 12126930, 15173171, 18620547]; PSAT1 [PMID 12126930, 12633500, 18620547]; TAT.
AADAT catalyses a step that precedes the step catalysed by ABAT [PMID 12126930, 18620547]; ALDH4A1; GCLC [PMID 9675072, 12126930, 16608839, 18620547]; GCLM [PMID 9675072, 12126930, 16608839, 18620547]; GLUD1; GPT [PMID 1931970, 12126930, 18620547]; GPT2 [PMID 11863375, 12126930, 18620547]; PSAT1 [PMID 12126930, 12633500, 18620547]; SLC25A22; TAT; TMLHE.